Reaction catalysed:
- glycine + 3 S-adenosyl-L-methionine = glycine betaine + 3 S-adenosyl-L-homocysteine + 3 H(+)
Rhea reactions: glycine + 3 S-adenosyl-L-methionine = glycine betaine + 3 S-adenosyl-L-homocysteine + 3 H(+) (RHEA:32475)

This is EC 2.1.1.162, glycine/sarcosine/dimethylglycine N-methyltransferase.
Other names: glycine sarcosine dimethylglycine N-methyltransferase; GSDMT
Class: Transferases (EC 2.-.-.-) > Transferring one-carbon groups (EC 2.1.-.-) > Methyltransferases (EC 2.1.1.-)
Comments:
- Unlike EC 2.1.1.156, EC 2.1.1.157 and EC 2.1.1.161, this enzyme, from the halophilic methanoarchaeon Methanohalophilus portucalensis, can methylate glycine and all of its intermediates to form the compatible solute betaine.
